Cellotetraose + H2O <=> Cellotriose + D-Glucose
KEGG reaction R06106

[Equation]
Cellotetraose + H2O <=> Cellotriose + D-Glucose

[Compounds]
* H2O (C00001, H2O)
* D-Glucose (C00031, C6H12O6)

[Enzymes]
* glucan 1,4-beta-glucosidase (EC 3.2.1.74)

[Comment]
* Same as: R03801
